# eriodictyol,[reduced NADPH---hemoprotein reductase]:oxygen oxidoreductase
KEGG reaction R04902

Equation
Eriodictyol + [Reduced NADPH---hemoprotein reductase] + Oxygen <=> Pentahydroxyflavanone + [Oxidized NADPH---hemoprotein reductase] + H2O

Compounds
* H2O (C00001, H2O)
* Oxygen (C00007, O2)
* [Reduced NADPH---hemoprotein reductase] (C03024)
* [Oxidized NADPH---hemoprotein reductase] (C03161)
* Eriodictyol (C05631, C15H12O6)
* Pentahydroxyflavanone (C05911, C15H12O7)

Substrate-product pairs
* Eriodictyol / Pentahydroxyflavanone (RC00046)

Pathways
* Flavonoid biosynthesis (map00941)
* Biosynthesis of secondary metabolites (map01110)

Enzymes
* flavanoid 3',5'-hydroxylase (EC 1.14.14.81)

Orthologs
* flavonoid 3',5'-hydroxylase (CYP75A, K13083)

Comment
* flavonoid 3',5'-hydroxylase
* flavonoid 3',5'-monooxygenase
* second step of two-step reaction (see R02443, R02442+R04902)

Cross-references
* RHEA: 61103
